N-acetylmuramate degradation in Vibrio vulnificus (strain CMCP6)

Class: Amino-sugar metabolism

Member: N-acetylmuramic acid 6-phosphate etherase, gene murQ (VV2_1141), UniProt Q8D4Z4, EC 4.2.1.126
  N-acetyl-D-muramate 6-phosphate + H2O = N-acetyl-D-glucosamine 6-phosphate + (R)-lactate [RHEA:26410]
  Function: Specifically catalyzes the cleavage of the D-lactyl ether substituent of MurNAc 6-phosphate, producing GlcNAc 6-phosphate and D-lactate. Together with AnmK, is also required for the utilization of anhydro-N-acetylmuramic acid (anhMurNAc) either imported from the medium or derived from its own cell wall murein, and thus plays a role in cell wall recycling.
  Evidence for the pathway: by sequence model
